Pathway: dTTP biosynthesis
Organism: Danio rerio (Zebrafish) (Brachydanio rerio)

Class: Pyrimidine metabolism

Member: Thymidylate kinase, gene dtymk, UniProt Q3B752, EC 2.7.4.9
  dTMP + ATP = dTDP + ADP [RHEA:13517]
  Cofactors: Mg(2+)
  Evidence for the pathway: by similarity
